Propanoate metabolism in Thermotoga sp. RQ7
Subsystem of Gautam2020-Metabolic network of Thermotoga sp. Strain RQ7 (BioModels BIOMD0000001092), a genome-scale metabolic model of Thermotoga sp. RQ7. It holds 1 reaction and 2 genes.
The model assigns no subsystems; reactions are grouped by the KEGG pathway of their KEGG reaction, so a group may be only a fragment of its pathway.

1. Acetyl-CoA carboxylase (ACCOAC), EC 6.4.1.2
   Acetyl_CoA + ATP + Bicarbonate -> ADP + H + Malonyl-CoA + Phosphate  (cytosol)
   Genes: TRQ7_RS01065 and TRQ7_RS01075
   Rhea 11308, 11311; KEGG R00742; MetaNetX MNXR95219

Genes: TRQ7_RS01065, TRQ7_RS01075